Pcdhgb4 (MGI:MGI:1935173)
GO-CAM causal activity model. Organism: Mus musculus.

Annotated activities:
- Pcdhgb4 has protein binding; input Pcdha7 [physical interaction: PMID 15347688]
- Pcdhgb4 has protein binding; input Pcdha4 [physical interaction: PMID 15347688]
Other statements:
- Pcdhgb4 (located in membrane) [direct assay: PMID 15347688]